Reaction: glycyl-L-asparagine [side 1] + H(+) [side 1] + ADP [side 1] + phosphate [side 1] = glycyl-L-asparagine [side 2] + ATP [side 1] + H2O [side 1]
Mass and charge balanced. Transport between compartments.
Compounds:
- glycyl-L-asparagine (MNXM1370105; chebi:74391), C6H11N3O4, charge 0, SMILES NC(=O)C[C@H](NC(=O)C[NH3+])C(=O)[O-]
- H(+) (MNXM1; mnx:PROTON), H, charge 1, SMILES [H+]
- ADP (MNXM40333; chebi:456216), C10H12N5O10P2, charge -3, SMILES NC1=NC=NC2=C1N=CN2[C@@H]1O[C@H](COP(=O)([O-])OP(=O)([O-])[O-])[C@@H](O)[C@H]1O
- phosphate (MNXM9; chebi:43474), HO4P, charge -2, SMILES [H]OP(=O)([O-])[O-]
- ATP (MNXM3; chebi:30616), C10H12N5O13P3, charge -4, SMILES NC1=NC=NC2=C1N=CN2[C@@H]1O[C@H](COP(=O)([O-])OP(=O)([O-])OP(=O)([O-])[O-])[C@@H](O)[C@H]1O
- H2O (WATER; mnx:WATER), H2O, charge 0, SMILES [H]O[H]

The same reaction in each source database:
- ModelSEED: H2O [inside] + ATP [inside] + gly-asn [outside] = ADP [inside] + Phosphate [inside] + H+ [inside] + gly-asn [inside]
- VMH: Water [cytosol] + ATP [cytosol] + Glycyl-L-asparagine [extracellular] => h [cytosol] + ADP [cytosol] + hydrogenphosphate [cytosol] + Glycyl-L-asparagine [cytosol]
- VMH: Water [cytosol] + ATP [cytosol] + Glycyl-L-asparagine [periplasm] => h [cytosol] + ADP [cytosol] + hydrogenphosphate [cytosol] + Glycyl-L-asparagine [cytosol]

Names: oligopeptide-transporting ATPase; 3.6.3.23-RXN.ce.metaexp.CPD-13395_CPD-13395; ATP phosphohydrolase (oligopeptide-importing); oligopeptide permease
EC numbers: 3.6.3.23 (Transferred entry: 7.4.2.6)
Source identifiers: ModelSEED rxn18648, VMH GLYASNabc, VMH GLYASNabcpp
MetaNetX MNXR174960
